An enzyme

Reaction:
N-phenylhydroxylamine + 2 NADP+ + H2O = nitrobenzene + 2 NADPH + 2 H+ (overall reaction)
(1a) N-phenylhydroxylamine + NADP+ = nitrosobenzene + NADPH + H+
(1b) nitrosobenzene + NADP+ + H2O = nitrobenzene + NADPH + H+

Reactions in KEGG:
Hydroxylaminobenzene + 2 NADP+ + H2O <=> Nitrobenzene + 2 NADPH + 2 H+ (R11744)
Nitrosobenzene + NADPH + H+ <=> Hydroxylaminobenzene + NADP+ (R05400)
Nitrobenzene + NADPH + H+ <=> Nitrosobenzene + NADP+ + H2O (R05401)

Substrates:
N-phenylhydroxylamine; NADP+; H2O; nitrosobenzene

Products:
nitrobenzene; NADPH; H+; nitrosobenzene

Pathways:
Aminobenzoate degradation (map00627)
Microbial metabolism in diverse environments (map01120)

The enzyme described above: nitrobenzene nitroreductase
EC 1.7.1.16
Class: Oxidoreductases > Acting on other nitrogenous compounds as donors > With NAD+ or NADP+ as acceptor
Systematic name: N-phenylhydroxylamine:NADP+ oxidoreductase
Also called: cnbA (gene name)

Comment:
Contains FMN. The enzyme, characterized from Pseudomonas species, catalyses two successive reductions of nitrobenzene, via a nitrosobenzene intermediate. It is also active on 1-chloro-4-nitrobenzene.

Orthologs:
nitrobenzene nitroreductase (nbzA, K15057)

History:
EC 1.7.1.16 created 2017

References:
Somerville CC et al. Purification and characterization of nitrobenzene nitroreductase from Pseudomonas pseudoalcaligenes JS45. J Bacteriol 177:3837-42 (1995) PMID:7601851
Wu JF et al. Novel partial reductive pathway for 4-chloronitrobenzene and nitrobenzene degradation in Comamonas sp. strain CNB-1. Appl Environ Microbiol 72:1759-65 (2006) PMID:16517619
